Branched-chain amino acid (BCAA) biosynthetic pathway
An imazamox-based herbicide causes apoptotic changes in rat liver and pancreas. Çiğdem Sevim, et al. Toxicol Rep. 2019;6:42-50. PMC6289906, F1

Branched-chain amino acid (BCAA) biosynthetic pathway. Acetolactate synthase (ALS) catalyzes the first step of biosynthesis of BCAAs. Imazamox blocks the synthesis of valine, leucine, and isoleucine by inactivating the ALS enzyme [].
